7-cyano-7-deazaguanine biosynthesis in Escherichia coli O9:H4 (strain HS)

Class: Purine metabolism

Member: 7-cyano-7-deazaguanine synthase, gene queC (EcHS_A0521), UniProt A7ZXA2, EC 6.3.4.20
  7-carboxy-7-carbaguanine + NH4(+) + 2 ATP => 7-cyano-7-carbaguanine + 2 AMP + 2 diphosphate + 2 H(+) [RHEA:27982]
  7-carboxy-7-carbaguanine + ATP + H(+) => 7-carboxyadenylyl-7-carbaguanine + diphosphate [RHEA:85175]
  7-carboxyadenylyl-7-carbaguanine + NH4(+) => 7-amido-7-carbaguanine + AMP + 2 H(+) [RHEA:85179]
  7-amido-7-carbaguanine + ATP => 7-iminomethyladenylyl-7-carbaguanine + diphosphate [RHEA:85183]
  7-iminomethyladenylyl-7-carbaguanine => 7-cyano-7-carbaguanine + AMP + H(+) [RHEA:85187]
  Cofactors: Zn(2+)
  Evidence for the pathway: by sequence model
